SEED subsystem: 5-FCL-like protein

HYPOTHESIS: In spite of high homology with bona fide 5-Formyltetrahydrofolate cycloligases (5-FCL), the 5-FCL-like protein family (which includes At1g76730 and its homologs in plans, animal, archaea, and bacteria) is predicted not to have 5-formyltetrahydrofolate cycloligase activity. Potentially involved in involved in thiamine salvage

1. 5-Formyltetrahydrofolate (5-CHO-THF) is an inhibitory folate formed from 5,10-methenyltetrahydrofolate (5,10-CH=THF) in a side-reaction mediated by serine hydroxymethyltransferase (GlyA). 5-Formyltetrahydrofolate cycloligase (5-FCL, also called methenyltetrahydrofolate synthetase) is an ATP-dependent enzyme that reconverts 5-CHO-THF to 5,10-CH=THF. 5-FCL, like GlyA, occurs in most bacteria and is sometimes clustered with GlyA or other genes of folate-dependent C1 metabolism. 5-FCL also occurs in all eukaryotes. Basically, 5-FCL is needed in organisms with GlyA to ‘detoxify’ 5-CHO-THF.

2. A protein weakly similar to 5-FCL (annotated in SEED as ‘5-FCL-like protein’ occurs in plants, animals, many archaea, and occasional bacteria. It belongs to COG0212 (as do true 5-FCL enzymes). The BlastP scores are as high as e-50 between the 5-FCL-like proteins from these groups. For comparison, the BlastP scores between 5-FCL-like proteins and true 5-FCL proteins are typically e-03 or poorer.

3. 3D structure prediction programs (COMPASS, PHYRE, GenThreader) all give highly significant matches between 5-FCL-like proteins from plants, animals, or archaea and canonical 5-FCL structures.

4. Some vertebrate 5-FCL-like proteins are fused to a C-terminal RNA recognition motif. There are no other informative fusions in eukaryotes or prokaryotes.

5. Some association evidence links 5-FCL-like genes to folates or C1 metabolism:

- In Aeropyrum pernix the 5-FCL-like gene is translationally coupled to a MetF family protein.
- In Halomicrobium mukohatei it is adjacent to a probable formate transporter
- In Synechococcus PCC 7002 it is next-but-one to GlyA.
- In Bacillus halodurans it is adjacent to a SAM riboswitch (on the opposite strand).

6. Some bioinformatic evidence suggests that 5-FCL-like proteins do not have 5-FCL activity:

- Where it occurs outside Archaea (bacteria, plants, animals) there is almost always also a canonical 5-FCL in the genome (exception: Syntrophobacter fumaroxidans)
- It occurs in some archaea (e.g., Sulfobolus, Methanothermobacter) without folD, puN, purH, i.e. with no way to metabolize 5,10-CH=THF and most probably little if any 5,10-CH=THF substrate for SHMT-mediated 5-formyl-THF formation.
- It occurs in some archaea (e.g., Sulfobolus, Methanothermobacter) that have a SHMT that uses modified folates, not THF derivatives, and which therefore presumably cannot form 5-formyl-THF.
- Along with 5-FCL, it is absent from some archaea that have folates, e.g. Haloquadratum, Halorhabdus, Methanosarcina barkeri).
- The presumptive 5-FCL active site is conserved but the region upstream of this site differs greatly.

7. Summary of experimental evidence on 5-FCL-like genes:

- The Arabidopsis 5-FCL-like gene is essential; the Arabidopsis 5-FCL-like protein fused to GFP is targeted to plastids.
- The Haloferax 5-FCL-like gene is not essential; the knockout grows normally. Analysis of folate pools shows no consistent differences from wild type. If it were a 5-FCL, accumulation of 5-CHO-THF would be expected. (This is observed in E. coli when the canonical 5-FCL YgfA is deleted.)
- Wild type Haloferax does not assimilate 14C-formate, so that the 5-FCL-like protein cannot be a novel 10-formyltetrahydrofolate synthetase.
- The recombinant 5-FCL-like proteins of Bacillus halodurans and Arabidopsis do not have detectable 5-FCL activity in vitro.
- The Synechococcus PCC7002 5-FCL-like gene failed to complement the E. coli 5FCL (ygfA) mutant (which cannot grow on glycine as sole N source). The Bacillus halodurans 5-FCL-like gene may complement the ygfA mutant weakly but the complemented colonies cannot be propagated; more generally, the B. halodurans 5-FCL-like gene is toxic to E. coli grown on minimal medium.